MNXR202818: reaction in the MetaNetX namespace

Reaction: UTP + ATP = 2 diphosphate + 2',3'-cUAMP
Mass and charge balanced.
Compounds:
- UTP (MNXM1101474; chebi:46398), C9H11N2O15P3, charge -4, SMILES O=C1C=CN([C@@H]2O[C@H](COP(=O)([O-])OP(=O)([O-])OP(=O)([O-])[O-])[C@@H](O)[C@H]2O)C(=O)N1
- ATP (MNXM3; chebi:30616), C10H12N5O13P3, charge -4, SMILES NC1=NC=NC2=C1N=CN2[C@@H]1O[C@H](COP(=O)([O-])OP(=O)([O-])OP(=O)([O-])[O-])[C@@H](O)[C@H]1O
- diphosphate (MNXM11; chebi:33019), HO7P2, charge -3, SMILES [H]OP(=O)([O-])OP(=O)([O-])[O-]
- 2',3'-cUAMP (MNXM1409541; chebi:228269), C19H21N7O14P2, charge -2, SMILES NC1=NC=NC2=C1N=CN2[C@@H]1O[C@@H]2COP(=O)([O-])O[C@@H]3[C@H](O)[C@@H](COP(=O)([O-])O[C@H]2[C@H]1O)O[C@H]3N1C=CC(=O)NC1=O

The same reaction in each source database:
- Rhea 78335: UTP + ATP = 2',3'-cUAMP + 2 diphosphate
